Possible Homo sapiens genes, matched automatically to the figure's text: TP53BP1, SCARA3

Caption: Under normal conditions, these chromatin-mediated interactions facilitate synapsis and repair of two different broken switch regions. These CSR joins mediated by the C-NHEJ pathway show little evidence of resected DSB ends and constitute the majority of successful CSR. In the absence of C-NHEJ, A-EJ mediates some level of CSR but also mediates aberrant joining in the form of chromosomal translocations. In the absence of either H2AX or 53BP1, extensive resection occurs on unrepaired DSBs, thereby inhibiting NHEJ pathways, and ultimately leading to repair of the DSB by HR without class-switching. Orange arrows indicate 5' to 3' DNA end resection of a DSB incurred within an Igh switch region.
Paper: Chromatin regulators of the AID induced DNA damage response. Jeremy A. Daniel, et al. Mol Cell. ;50(3):309-321. PMC3658174, F4
Pathway figure: Chromatin regulators of the AID induced DNA damage response
